Type: peptide

Targets:
- NMU1 receptor [NMUR1] (agonist; pIC50 10.0; human; PMID 15635449)
- NMU1 receptor [NMUR1] (agonist, full agonist; pEC50 10.2; human; PMID 15635449)
- NMU2 receptor [NMUR2] (agonist; pIC50 9.2; human; PMID 15635449)
- NMU2 receptor [NMUR2] (agonist, full agonist; pEC50 10.0; human; PMID 15635449)

Ligand: neuromedin S-33